atipamezole
organism not stated, Comparative Toxicogenomics Database, MeSH C050701

Interactions in context:
- atipamezole binds to and results in decreased activity of ADRA2A protein (PMID 15220790)
